Pathway figure: DNA repair pathways of DNA double-strand breaks
Paper: Understanding DNA Damage Response and DNA Repair in Multiple Myeloma. Cole Petrilla, et al. Cancers (Basel). 2023 Aug;15(16). PMC10453069, F4
Possible Homo sapiens genes, matched automatically to the figure's text: RAD50, PARP1, MRE11, NBN, RBBP8, EXO1, BLM, DCLRE1C, WRN, POLQ, LIG4, LIG3, ATM, TOPBP1, BRCA2, ATR, PALB2, RAD51, BRCA1, FANCC, FANCA, FANCD2, FANCF

Caption: DNA repair pathways of DNA double-strand breaks. The classical nonhomologous end-joining (c-NHEJ) pathway, the alternative end-joining pathway (alt-EJ), and the homologous recombination (HR) pathway repair DNA double-strand breaks by ligating the broken DNA ends (c-NHEJ) using short homologous sequences after resection of the damaged DNA (alt-EJ) or reconstituting the original sequence (HR). (a). DNA-PK forms a complex with KU70/KU80 to activate DCLRE1C/Artemis and then promote excision/repair by XRCC4/LIG4. (b). PARP1 binds to the affected DNA and allows MRN complex to form. EXO1, BLM, and RBBP8 causes an extensive end resection which is repaired by POLQ and LIG3. (c). HR via ATM and ATR pathways activates BRCA1/2 and promotes recruitment of other proteins such as Fanconi proteins (FANCA, FANCC, FANCD2, and FANCF) and PARP1/2. p = phosphorylation
